Organism: Canis lupus familiaris (Dog) (Canis familiaris)

Member: Cytochrome P450 1A2, gene CYP1A2, UniProt P56592, EC 1.14.14.1, 4.2.1.152
  an organic molecule + reduced [NADPH--hemoprotein reductase] + O2 => an alcohol + oxidized [NADPH--hemoprotein reductase] + H2O + H(+) [RHEA:17149]
  17beta-estradiol + reduced [NADPH--hemoprotein reductase] + O2 => 2-hydroxy-17beta-estradiol + oxidized [NADPH--hemoprotein reductase] + H2O + H(+) [RHEA:47212]
  17beta-estradiol + reduced [NADPH--hemoprotein reductase] + O2 => 4-hydroxy-17beta-estradiol + oxidized [NADPH--hemoprotein reductase] + H2O + H(+) [RHEA:47280]
  estrone + reduced [NADPH--hemoprotein reductase] + O2 => 2-hydroxyestrone + oxidized [NADPH--hemoprotein reductase] + H2O + H(+) [RHEA:47208]
  estrone + reduced [NADPH--hemoprotein reductase] + O2 => 4-hydroxyestrone + oxidized [NADPH--hemoprotein reductase] + H2O + H(+) [RHEA:47292]
  cholesterol + reduced [NADPH--hemoprotein reductase] + O2 => 25-hydroxycholesterol + oxidized [NADPH--hemoprotein reductase] + H2O + H(+) [RHEA:50256]
  all-trans-retinol + reduced [NADPH--hemoprotein reductase] + O2 => all-trans-retinal + oxidized [NADPH--hemoprotein reductase] + 2 H2O + H(+) [RHEA:42092]
  all-trans-retinal + reduced [NADPH--hemoprotein reductase] + O2 => all-trans-retinoate + oxidized [NADPH--hemoprotein reductase] + H2O + 2 H(+) [RHEA:42088]
  (5Z,8Z,11Z,14Z)-eicosatetraenoate + reduced [NADPH--hemoprotein reductase] + O2 => (14R,15S)-epoxy-(5Z,8Z,11Z)-eicosatrienoate + oxidized [NADPH--hemoprotein reductase] + H2O + H(+) [RHEA:49860]
  (5Z,8Z,11Z,14Z)-eicosatetraenoate + reduced [NADPH--hemoprotein reductase] + O2 => (14S,15R)-epoxy-(5Z,8Z,11Z)-eicosatrienoate + oxidized [NADPH--hemoprotein reductase] + H2O + H(+) [RHEA:49856]
  (5Z,8Z,11Z,14Z,17Z)-eicosapentaenoate + reduced [NADPH--hemoprotein reductase] + O2 => (17R,18S)-epoxy-(5Z,8Z,11Z,14Z)-eicosatetraenoate + oxidized [NADPH--hemoprotein reductase] + H2O + H(+) [RHEA:39779]
  (4Z,7Z,10Z,13Z,16Z,19Z)-docosahexaenoate + reduced [NADPH--hemoprotein reductase] + O2 => (19R,20S)-epoxy-(4Z,7Z,10Z,13Z,16Z)-docosapentaenoate + oxidized [NADPH--hemoprotein reductase] + H2O + H(+) [RHEA:52120]
  (5S)-hydroperoxy-(6E,8Z,11Z,14Z)-eicosatetraenoate => 5-oxo-(6E,8Z,11Z,14Z)-eicosatetraenoate + H2O [RHEA:48632]
  (12S)-hydroperoxy-(5Z,8Z,10E,14Z)-eicosatetraenoate => 12-oxo-(5Z,8Z,10E,14Z)-eicosatetraenoate + H2O [RHEA:37947]
  (15S)-hydroperoxy-(5Z,8Z,11Z,13E)-eicosatetraenoate => 15-oxo-(5Z,8Z,11Z,13E)-eicosatetraenoate + H2O [RHEA:48636]
  (13S)-hydroperoxy-(9Z,11E)-octadecadienoate => 13-oxo-(9Z,11E)-octadecadienoate + H2O [RHEA:48716]
  (5Z,8Z,11Z,14Z)-eicosatetraenoate + reduced [NADPH--hemoprotein reductase] + O2 => 13-hydroxy-(5Z,8Z,11Z,14Z)-eicosatetraenoate + oxidized [NADPH--hemoprotein reductase] + H2O + H(+) [RHEA:52292]
  (5Z,8Z,11Z,14Z)-eicosatetraenoate + reduced [NADPH--hemoprotein reductase] + O2 => 19-hydroxy-(5Z,8Z,11Z,14Z)-eicosatetraenoate + oxidized [NADPH--hemoprotein reductase] + H2O + H(+) [RHEA:39759]
  (9Z,12Z)-octadecadienoate + reduced [NADPH--hemoprotein reductase] + O2 => 11-hydroxy-(9Z,12Z)-octadecadienoate + oxidized [NADPH--hemoprotein reductase] + H2O + H(+) [RHEA:52284]
  Cofactors: heme
  Location: Endoplasmic reticulum membrane; Peripheral membrane protein. Microsome membrane; Peripheral membrane protein
  Evidence for the pathway: by similarity

Pathway: cholesterol metabolism (steroid metabolism) in Canis lupus familiaris (Dog) (Canis familiaris).
